Hexosamine Signaling Pathway: O-GlcNAc cycling in feast or famine
The Hexosamine Signaling Pathway: O-GlcNAc cycling in feast or famine. John A. Hanover, et al. Biochim Biophys Acta. ;1800(2):80. PMC2815088, F5

The Hexosamine signaling pathway terminating in the enzymes of O-GlcNAc cycling lies at the center of many of the major nutrient sensing pathways (p38 MAPK, Insulin-AKT, mTOR, AMPK and SirT1). Broadly speaking these pathways can be considered either ‘Pro-survival’ cascades (shown in green), triggered by stress, DNA damage or starvation or ‘Pro-growth’ cascades (shown in blue) triggered by hormones, cytokines, growth factors, and nutrient excess. The pro-survival cascade limits protein synthesis and triggers nutrient salvage by proteasomal degradation and autophagy. In contrast, the pro-growth cascades enhance protein synthesis and block proteasome activation and autophagy. OGT is recruited to these two cascades by either interacting with PIP3 resulting from PI3K activation (blue double arrow) or by interacting with activated p38 MAPK (green double arrow). These mutually exclusive interactions of OGT produce a binary switch, bringing the nutrient sensing hexosamine signaling module to bear on the two major cascades as indicated in the text. For example, by blunting the action of AKT, OGT limits the pro-growth cascade. OGT also inhibits the proteasome. In contrast, binding to activated p38 MAPK, OGT changes its substrate specificity bringing its nutrient-sensing capabilities to bear on limited stress-specific targets (see text). The net result of these interactions is either nutrient uptake or nutrient salvage and sparing.

Possible Homo sapiens genes, matched automatically to the figure's text: IRS1, PTEN, SIRT1, GSK3B, TSC2, OGT, OGA, RHEB, MTOR, EEF2K, EEF2
